One subsystem of Published model iJS747, a genome-scale metabolic model of Geobacter sulfurreducens PCA: 1 reaction and 1 gene.
The model file names no subsystems; reactions are grouped by the subsystem or pathway that their identifiers have in BiGG, VMH, KEGG or MetaCyc, so a group may be only a fragment of its pathway.

1. catalase, EC 1.11.1.21, 1.11.1.6
   2 h2o2 => 2 h2o + o2  (cytoplasm)
   Genes: GSU2100

Subsystem: ROS Detoxification